Left side:
- L-cystine [L-cystine zwitterion] (outside): CHEBI:35491; formula C6H12N2O4S2, charge 0; SMILES [NH3+][C@@H](CSSC[C@H]([NH3+])C(=O)[O-])C(=O)[O-]
Right side:
- L-cystine [L-cystine zwitterion] (inside): CHEBI:35491; formula C6H12N2O4S2, charge 0; SMILES [NH3+][C@@H](CSSC[C@H]([NH3+])C(=O)[O-])C(=O)[O-]
Reaction SMILES (left to right): [NH3+][C@@H](CSSC[C@H]([NH3+])C(=O)[O-])C(=O)[O-]>>[NH3+][C@@H](CSSC[C@H]([NH3+])C(=O)[O-])C(=O)[O-]
Status: approved, transport across a membrane, chemically balanced.

Enzymes curated in Swiss-Prot (3 proteins, 3 organisms):
- Mus musculus (Mouse): Slc7a13, Solute carrier family 7 member 13 (Q91WN3; experimental; PMID:26739563)
- Homo sapiens (Human): SLC7A13, Solute carrier family 7 member 13 (Q8TCU3; by similarity)
- Rattus norvegicus (Rat): Slc7a13, Solute carrier family 7 member 13 (Q5RKI7; by similarity)

Literature: PMID:26739563

These participants make up RHEA:76303: L-cystine(out) = L-cystine(in)
Cross-references: MetaCyc RXN-267
